Baiap3 (MGI:MGI:2685783)
GO-CAM causal activity model. Organism: Mus musculus.

Annotated activities:
- Baiap3 acts causally upstream of or within G protein-coupled receptor signaling pathway [sequence orthology: GO_REF:0000008]